MNXR187672: reaction in the MetaNetX namespace

Reaction: 7H-purine + Acceptor + H2O = a reduced two electron carrier + 8-Hydroxypurine
Not balanced or not checked.
Compounds:
- 7H-purine (MNXM1102325; chebi:17258), C5H4N4, charge 0, SMILES C1=NC=NC2=C1NC=N2
- Acceptor (MNXM8975; keggC:C00028)
- H2O (WATER; mnx:WATER), H2O, charge 0, SMILES [H]O[H]
- a reduced two electron carrier (MNXM36; metacycM:Donor-H2), H4*, charge 0, SMILES [H][*]([H])([H])[H]
- 8-Hydroxypurine (MNXM731241; chebi:179178), C5H4N4O, charge 0, SMILES O=C1NC2=C(N=CN=C2)N1

The same reaction in each source database:
- ModelSEED rxn47853: H2O + Purine + Acceptor = 8-hydroxypurine + Donor-H2
